# The Small Oligomeric Nitrate/Nitrite Uptake Transporter (NrtS) Family (TC 9.A.74)

Transporter Classification Database family. Class 9: Incompletely Characterized Transport Systems; subclass 9.A: Recognized transporters of unknown biochemical mechanism.

The Small Oligomeric Nitrate/Nitrite Uptake Transporter (NrtS) Family

A putative silent gene of the freshwater cyanobacterium Synechococcus elongatus strain PCC 7942, encoding a small protein with two TMSs, was named nrtS, since its overexpression from an inducible promoter conferred nitrate uptake activity on the nitrate transport-less NA4 mutant of S. elongatus (Maeda et al. 2019). Homologs of NrtS, of 67-118 aas, are present in limited numbers of eubacteria including cyanobacteria and proteobacteria, but also actinobacteria of the Mycobacterium tuberculosis complex. When expressed in NA4, the NrtS homolog of the gamma-proteobacterium Marinomonas mediterranea took up nitrate with higher affinity than the S. elongatus NrtS (Km of 0.49 mM vs. 2.5 mM). Among the 61 bacterial species carrying an nrtS gene, the marine cyanobacterium Synechococcus sp. strain PCC 7002 is unique in having two nrtS genes (nrtS1 and nrtS2) located in tandem on the chromosome. Coexpression of the two genes in NA4 resulted in nitrate uptake with a Km(NO3-) of 0.15 mM, while expression of either of the two resulted in low-affinity nitrate uptake activity with Km values of > 3 mM, indicating that NrtS1 and NrtS2 form a heteromeric transporter complex. The heteromeric transporter was shown to transport nitrite as well as nitrate. A Synechococcus sp. strain PCC 7002 mutant defective in the nitrate transporter (NrtP) showed a residual activity of nitrate uptake, which was ascribed to the NrtS proteins. Blue-native PAGE and immunoblotting analysis suggested a hexameric structure for the NrtS proteins (Maeda et al. 2019).

It is not known if these transporters function by a channel- or carrier-type mechanism. On the one hand, no system with subunits of less than 3 TMSs has previously been shown to be a carrier although many are channels, but on the other hand, nitrate and nitrite are negatively charged, and therefore would not be easily taken up into the cytoplasm (membrane potential negative inside) if a channel-type mechanism were operative. Further experimentation will be required to distinguish these possibilities.